Organism: Salmonella paratyphi C (strain RKS4594)

Sub-pathway: carbamoyl phosphate from L-arginine
Step 1 of 2: Arginine deiminase, gene arcA (SPC_4599), UniProt C0Q7C5, EC 3.5.3.6
  L-arginine + H2O = L-citrulline + NH4(+) [RHEA:19597]
  Location: Cytoplasm
  Evidence for the pathway: by sequence model

Pathway: L-arginine degradation via ADI pathway (amino-acid degradation) in Salmonella paratyphi C (strain RKS4594).
